MINK1 (Homo sapiens): relations recorded in HumanCyc
These relations were computed from reaction records, so a cited paper may support only one of the underlying steps.

MINK1 catalyses a step that follows the step catalysed by OGA [PMID 11788610].